RHEA:75627: (15S)-hydroperoxy-(5Z,8Z,11Z,13E,17Z)-eicosapentaenoate + H2O = ectocarpin D

Participants:
- (15S)-hydroperoxy-(5Z,8Z,11Z,13E,17Z)-eicosapentaenoate [(5Z,8Z,11Z,13E,15S,17Z)-15-hydroperoxy-5,8,11,13,17-eicosapentaenoate(1−)]: CHEBI:194369; formula C20H29O4, charge -1; SMILES CC/C=C\C[C@@H](/C=C/C=C\C/C=C\C/C=C\CCCC(=O)[O-])OO
- H2O [water]: CHEBI:15377; formula H2O, charge 0; SMILES O
- ectocarpin D [ectocarpin D(1−)]: CHEBI:194365; formula C20H31O5, charge -1; SMILES CC[C@H](O)[C@@H]1C[C@@H](O)[C@H](O)[C@H]1/C=C\C/C=C\C/C=C\CCCC(=O)[O-]
Reaction SMILES (left to right): CC/C=C\C[C@@H](/C=C/C=C\C/C=C\C/C=C\CCCC(=O)[O-])OO.[H]O[H]>>[H][C@@]1([C@@H](O)CC)C[C@@H](O)[C@H](O)[C@H]1/C=C\C/C=C\C/C=C\CCCC(=O)[O-]
Status: approved, chemically balanced.

Enzymes curated in Swiss-Prot (1 proteins, 1 organisms):
- Ectocarpus siliculosus (Brown alga) (Conferva siliculosa): HPB, Hydroperoxide bicyclase CYP5164A3, mitochondrial (D8LQS7; physiological direction left-to-right; experimental; PMID:35835431)

Literature: PMID:35835431
